# Umod
Organism: Mus musculus
Protein name: Uromodulin

Receptors in cell-cell communication lists:
- Trpm6 (Transient receptor potential cation channel subfamily M member 6): listed by ConnectomeDB2025; inferred from the human pair; PMID 30139743